Inhibition, Mitochondrial complex III leads to Decrease, Adenosine triphosphate pool
Key event relationship 2230, AOP-Wiki
Upstream event: Inhibition, Mitochondrial complex III
Downstream event: Decrease, Adenosine triphosphate pool

Part of:
- Mitochondrial complex III antagonism leading to growth inhibition (1) (AOP 286)